EC 2.7.8.23: carboxyvinyl-carboxyphosphonate phosphorylmutase

Reaction catalysed:
- 1-carboxyvinyl carboxyphosphonate + H(+) = 3-(hydrohydroxyphosphoryl)pyruvate + CO2
Other names: carboxyphosphonoenolpyruvate phosphonomutase; CPEP phosphonomutase
Comments:
- Catalyzes the transfer and decarboxylation of the carboxy(hydroxy)phosphoryl group, HOOC-P(O)(OH)- (phosphoryl being a 3-valent group), in the formation of an unusual C-P bond that is involved in the biosynthesis of the antibiotic bialaphos.
Class: Transferases (EC 2.-.-.-) > Transferring phosphorus-containing groups (EC 2.7.-.-) > Transferases for other substituted phosphate groups (EC 2.7.8.-)
Rhea reactions: 1-carboxyvinyl carboxyphosphonate + H(+) = 3-(hydrohydroxyphosphoryl)pyruvate + CO2 (RHEA:14045)
Pathways recorded on its proteins:
- Secondary metabolite biosynthesis; bialaphos biosynthesis (1)

Swiss-Prot proteins (2 in 2 organisms):
- Arabidopsis thaliana (Mouse-ear cress): At1g77060 (O49290)
- Streptomyces hygroscopicus: bcpA (P11435)
